# CDP-2,3-bis-(O-geranylgeranyl)-sn-glycerol synthase
KEGG ortholog K19664
Symbol: carS
EC: 2.7.7.67

Reactions catalysed
CTP + 2,3-Bis-(O-geranylgeranyl)-sn-glycerol 1-phosphate <=> Diphosphate + CDP-2,3-bis-(O-geranylgeranyl)-sn-glycerol (R08966)

Pathways
Glycerophospholipid metabolism (map00564)
Biosynthesis of secondary metabolites (map01110)

Functional classification
Enzymes > 2. Transferases > 2.7  Transferring phosphorus-containing groups > 2.7.7  Nucleotidyltransferases > 2.7.7.67  CDP-2,3-bis-(O-geranylgeranyl)-sn-glycerol synthase

Cross-references
COG: COG0575

References
Jain S et al. Identification of CDP-archaeol synthase, a missing link of ether lipid biosynthesis in Archaea. Chem Biol 21:1392-401 (2014) doi:10.1016/j.chembiol.2014.07.022
